Opn4 (MGI:MGI:1353425)
Organism: Mus musculus
Type: Gene Ontology causal activity model

Annotated activities:
- Opn4 has G protein-coupled photoreceptor activity; occurs in retinal ganglion cell [direct assay: PMID 19793992]
- Opn4 acts causally upstream of or within not response to light stimulus (occurs in pupil) [anti-sense experiment: PMID 26320947]
- Opn4 acts causally upstream of or within positive regulation of circadian sleep/wake cycle, sleep [anti-sense experiment: PMID 26320947]
- Opn4 acts causally upstream of or within entrainment of circadian clock by photoperiod [anti-sense experiment: PMID 26320947]
- Opn4 acts causally upstream of or within thermotaxis (occurs in flagellated sperm cell) [genetic interaction: PMID 31924821]
- Opn4 acts causally upstream of or within G protein-coupled opsin signaling pathway (occurs in retinal ganglion cell) [direct assay: PMID 19793992]
- Opn4 acts causally upstream of or within detection of temperature stimulus involved in thermoception (part of thermotaxis; occurs in flagellated sperm cell) [genetic interaction: PMID 31924821]
Other statements:
- Opn4 (located in plasma membrane (part of retinal ganglion cell)) [direct assay: PMID 19793992]
- Opn4 (located in sperm head plasma membrane) [direct assay: PMID 31924821]